UDP-2,4-diacetamido-2,4,6-trideoxy-beta-L-altropyranose hydrolase
Rhea reaction RHEA:31803

Enzyme classification: EC 3.6.1.57, UDP-2,4-diacetamido-2,4,6-trideoxy-beta-L-altropyranose hydrolase
Equation: UDP-2,4-diacetamido-2,4,6-trideoxy-beta-L-altrose + H2O = 2,4-diacetamido-2,4,6-trideoxy-beta-L-altrose + UDP + H(+)
Participants:
- UDP-2,4-diacetamido-2,4,6-trideoxy-beta-L-altrose [UDP-2,4-diacetamido-2,4,6-trideoxy-β-L-altrose(2−)]: CHEBI:63417; formula C19H28N4O16P2, charge -2; SMILES CC(=O)N[C@@H]1[C@H](O)[C@@H](NC(C)=O)[C@@H](OP(=O)([O-])OP(=O)([O-])OC[C@H]2O[C@@H](n3ccc(=O)[nH]c3=O)[C@H](O)[C@@H]2O)O[C@H]1C
- H2O [water]: CHEBI:15377; formula H2O, charge 0; SMILES O
- 2,4-diacetamido-2,4,6-trideoxy-beta-L-altrose [2,4-diacetamido-2,4,6-trideoxy-β-L-altrose]: CHEBI:63283; formula C10H18N2O5, charge 0; SMILES CC(=O)N[C@@H]1[C@H](O)[C@@H](NC(C)=O)[C@@H](O)O[C@H]1C
- UDP [UDP(3−)]: CHEBI:58223; formula C9H11N2O12P2, charge -3; SMILES O=c1ccn([C@@H]2O[C@H](COP(=O)([O-])OP(=O)([O-])[O-])[C@@H](O)[C@H]2O)c(=O)[nH]1
- H(+) [hydron]: CHEBI:15378; formula H, charge 1; SMILES [H+]
Reaction SMILES (left to right): CC(=O)N[C@@H]1[C@H](O)[C@@H](NC(C)=O)[C@@H](OP(=O)([O-])OP(=O)([O-])OC[C@H]2O[C@@H](N3C=CC(=O)NC3=O)[C@H](O)[C@@H]2O)O[C@H]1C.[H]O[H]>>CC(=O)N[C@@H]1[C@H](O)[C@@H](NC(C)=O)[C@@H](O)O[C@H]1C.O=C1C=CN([C@@H]2O[C@H](COP(=O)([O-])OP(=O)([O-])[O-])[C@@H](O)[C@H]2O)C(=O)N1.[H+]
Status: approved, chemically balanced.
Cross-references: MetaCyc RXN-10001; KEGG R09834

Enzymes curated in Swiss-Prot (3 proteins, 3 organisms):
- Campylobacter jejuni subsp. jejuni serotype O:2 (strain ATCC 700819 / NCTC 11168): pseG, UDP-2,4-diacetamido-2,4,6-trideoxy-beta-L-altropyranose hydrolase (Q0P8U5; experimental; PMID:16728396)
- Campylobacter jejuni subsp. jejuni serotype O:23/36 (strain 81-176): pseG, UDP-2,4-diacetamido-2,4,6-trideoxy-beta-L-altropyranose hydrolase (A1W0U6)
- Helicobacter pylori (strain ATCC 700392 / 26695) (Campylobacter pylori): HP_0326, Pseudaminic acid cytidylyltransferase and UDP-2,4-diacetamido-2,4,6-trideoxy-beta-L-altropyranose hydrolase (O25093)

Literature: PMID:16751642, PMID:16728396
